A logical model

- stat3_py [cytosol]: symbol S_31; initial 0; levels 0-1. Y-phosphorylated and homodimerised STAT3 [1]. Signal transducer and activator of transcription 3 (acute-phase response factor) (STAT3) UniProt Accession ID: P40763 Gene Name: STAT3 Gene ID: 6774
- dum_pkcd_camk24_stat1_ta [cytosol]: symbol S_32; initial 0; levels 0-1. Dummy Species [1].
- erk12 [cytosol]: symbol S_33; initial 0; levels 0-1. For this model, erk 1 is not differentiated from erk2. This node therefore represents either erk 1 or erk 2 [1]. Mitogen-activated protein kinase 3
- socs1 [cytosol]: symbol S_34; initial 0; levels 0-1. Suppressor of cytokine signaling 1 [Homo sapiens(human)]
- il6rc [cytosol]: symbol S_35; initial 0; levels 0-1. Functional il-6 receptor complex [1]: Interleukin 6 receptor UniProt ID: P08887
- tdum_socs1_vav [cytosol]: symbol S_36; initial 0; levels 0-1. Timescale dummy species [1].
- grb2_sos [cytosol]: symbol S_37; initial 0; levels 0-1. Complex between Grb2 and SOS [1]. Growth factor receptor-bound protein 2 UniProt Accession ID: Q60631
- dum_mtorc1_or_pkcd_stat3_ta [cytosol]: symbol S_38; initial 0; levels 0-1. Dummy Species [1].
- casp9 [cytosol]: symbol S_41; initial 0; levels 0-1. Caspase 9, apoptosis-related cysteine peptidase UniProt ID: P55211 Gene Name:&nbs
- shp2_a [cytosol]: symbol S_42; initial 0; levels 0-1. Fully activated shp2 [1]. Protein tyrosine phosphatase, non-receptor type 11 UniProt ID: Q06124 Gene Nam
- mk2 [cytosol]: symbol S_43; initial 0; levels 0-1. Mitogen-activated protein kinase-activated protein kinase 2 [Homo sapiens (human)]
- irs1_ps [cytosol]: symbol S_45; initial 0; levels 0-1. Insulin receptor substrate 1
- ras [cytosol]: symbol S_47; initial 0; levels 0-1. Ras-like Protein UniProt Accession ID: P0CQ42
- pro_hgf [cytosol]: symbol S_48; initial 0; levels 0-1. Inactive HGF precursor Hepatocyte growth factor (hepapoietin A; scatter factor) [Homo sapiens (human)] UniProt ID:&n
- stat1_ta [cytosol]: symbol S_49; initial 0; levels 0-1. Trans-activated STAT1 (S/Y phosphorylated) [1]. Signal transducer and activator of transcription 1 Uniport ID: P42224
- cam_ca [cytosol]: symbol S_50; initial 0; levels 0-1. Calcium- Calmodulin complex [1]. Calcium Ion, PubChem ID:
- dum_cebp_saa [cytosol]: symbol S_51; initial 0; levels 0-1. Dummy Species [1].
- fkhr [cytosol]: symbol S_52; initial 0; levels 0-1. Forkhead box protein O1 UniProt ID: Q12778
- ras_gap [cytosol]: symbol S_53; initial 0; levels 0-1. RAS p21 protein activator also known as: Ras GTPase-activating protein 1 UniProt ID: P20936 Gene Name: RASA1 Gene ID: 5921
- shp2 [cytosol]: symbol S_54; initial 0; levels 0-1. Protein tyrosine phosphatase, non-receptor type 11 UniProt ID: Q06124
- saa [cytosol]: symbol S_55; initial 0; levels 0-1. Serum amyloid A1 [Homo sapiens (human)] UniProt ID: P0DJI8
- ca [cytosol]: symbol S_56; initial 0; levels 0-1. Calcium Ion PubChem ID:
- pro_proliferative [cytosol]: symbol S_57; initial 0; levels 0-1. IL-6-induced proliferation facilitates liver regeneration [1].
- tdum_shp2_stat3_py [cytosol]: symbol S_58; initial 0; levels 0-1. Timescale dummy species [1].
- ip3 [cytosol]: symbol S_59; initial 0; levels 0-1. There are three forms of IP3: Inositol-trisphosphate 3-kinase A, UniProt ID: P23677 (activated by calmodulin [3]). Inositol-trisphosphate 3-kinase B,
- dum_il6rc_p_or_grb2_vav [cytosol]: symbol S_60; initial 0; levels 0-1. Dummy Species [1].
- crp [cytosol]: symbol S_62; initial 0; levels 0-1. C-reactive protein, pentraxin-related
- pi3k [cytosol]: symbol S_63; initial 0; levels 0-1. Phosphatidylinositol-4,5-bisphosphate 3-kinase, catalytic subunit alpha [Homo sapiens(human)]
- dum_gab1_kin_or_jak1_gab1_mem_p [cytosol]: symbol S_64; initial 0; levels 0-1. Dummy Species [1].
- mtorc2 [cytosol]: symbol S_65; initial 0; levels 0-1. mTOR complex 2 consists of [1]: Mechanistic target of rapamycin (serine/threonine kinase) UniProt ID: P42345
- stat1_py [cytosol]: symbol S_66; initial 0; levels 0-1. Y-phosphorylated and homodimerised STAT1 [1]. Signal transducer and activator of transcription 1 Uniport ID: P42224 Gene Nam
- mtorc1 [cytosol]: symbol S_68; initial 0; levels 0-1. mTOR complex 1 consisting of mTOR, mLST8, RAPTOR and DEPTOR [1]: Mechanistic target of rapamycin (serine/threonine kinase) UniProt ID: P42345
- gp130s [cytosol]: symbol S_69; initial 0; levels 0-1. Soluble GP130 [1]. Interleukin 6 signal transducer (gp130, oncostatin M receptor)
- gp80m_a [cytosol]: symbol S_70; initial 0; levels 0-1. Ligand-occupied gp80m [1]. Interleukin 6 receptor UniProt ID: P08887
- anti_apoptotic [cytosol]: symbol S_71; initial 0; levels 0-1. Counteraction of apoptosis [1].
- mek1 [cytosol]: symbol S_72; initial 0; levels 0-1. Mitogen-activated protein kinase kinase 1 [Homo sapiens(human)]
- dum_gp80_a_il6rc [cytosol]: symbol S_73; initial 0; levels 0-1. Dummy Species [1].
- tdum_shp2_stat1_py [cytosol]: symbol S_75; initial 0; levels 0-1. Timescale dummy species [1].
- socs3 [cytosol]: symbol S_76; initial 0; levels 0-1. Suppressor of cytokine signaling 3 [Homo sapiens(human)]
- gab1_mem [cytosol]: symbol S_78; initial 0; levels 0-1. GRB2-associated binding protein 1 UniProt ID : Q13480
- p70s6k [cytosol]: symbol S_79; initial 0; levels 0-1. Ribosomal protein S6 kinase, 70kDa, polypeptide 1 UniProt ID: P23443
- rac1 [cytosol]: symbol S_80; initial 0; levels 0-1. Ras-related C3 botulinum toxin substrate 1 (rho family, small GTP binding protein
- p38 [cytosol]: symbol S_81; initial 0; levels 0-1. Mitogen-activated protein kinase 14 UniProt ID: Q16539

This is IL-6 Signalling (SBML model, repository sybila/biodivine-boolean-models).

Publication: PMID 21968890

The pro-inflammatory cytokines interleukin 1 (IL-1) and 6 (IL-6) are crucially involved in the regulation of a multitude of physiological processes, in particular coordinating the immune response upon bacterial infection and tissue injury. Both interleukins induce complex signalling cascades and trigger the production of mitogenic, pro-proliferative, anti-apoptotic, chemotactic, and pro-angiogenic factors thereby affecting the delicate balance between regenerationvs. invasive growth, tumourigenesis and metastasis. Moreover, several links to insulin resistance have been found within their associated signalling networks. Focusing on this from a systems biology perspective, we introduce comprehensive large-scale network models of IL-1 and IL-6 signalling which are based on a logical modelling approach and reflect the current biological knowledge. Theoretical network analysis enabled us to uncover general topological features and to make testable predictions on the stimulus-response behaviour of the networks. In this context, non-intuitive network-wide species dependencies as well as structures of regulatory feedback and feed-forward mechanisms could be characterised. By integrating high-throughput phosphoproteomic data from primary human hepatocytes we optimised the model structures to obtain models with high prediction accuracy for hepatocytes. Our model-based data analysis, for instance, suggested model modifications regarding (i) Akt contribution to IL-1-stimulated p38 MAPK activation and (ii) insignificant p38 MAPK activation in response to IL-6. In light of the presented results and in conjunction with the detailed model documentations, both models hold great potential for theoretical studies and practical applications. (part 2 of 3)